Pathway: glycolate biosynthesis
Organism: Vibrio parahaemolyticus serotype O3:K6 (strain RIMD 2210633)

Class: Organic acid metabolism

Sub-pathway: glycolate from 2-phosphoglycolate
Step 1 of 1: Phosphoglycolate phosphatase, gene gph (VP2805), UniProt Q87L12, EC 3.1.3.18
  2-phosphoglycolate + H2O = glycolate + phosphate [RHEA:14369]
  Cofactors: Mg(2+)
  Evidence for the pathway: by sequence model
